DHPS (Homo sapiens): relations recorded in Comparative Toxicogenomics Database

DHPS is affected by 1-chloro-2,4-dinitrobenzene; 2,2',4,4'-Tetrabromodiphenyl ether [PMID 31675489]; 2,4-dibromophenyl 2,4,6-tribromophenyl ether [PMID 31675489]; 3,3',5,5'-tetrabromobisphenol A [PMID 31675489]; FR900359 [PMID 37730182]; Lactic Acid [PMID 30851411]; Nicotine [PMID 16949557]; Selenium [PMID 19244175]; Vitamin E [PMID 19244175]; acrolein [PMID 32699268]; all-trans-retinoic acid [PMID 17218384, 33167477]; alpha-pinene [PMID 32699268]; benzo[a]pyrene [PMID 30157460]; bisphenol A [PMID 31675489]; carbamazepine [PMID 25979313]; cobalt dichloride [PMID 19376846, 24386269]; copper(II) sulfate [PMID 19549813]; crocidolite asbestos [PMID 29523930]; cyclosporin A [PMID 25562108]; decabromodiphenyl ether [PMID 24834073, 31675489]; doxorubicin [PMID 16404146]; ivermectin [PMID 32959892]; lead(0) [PMID 19921347]; methyl methanesulfonate [PMID 23649840]; ozone [PMID 32699268].
DHPS is affected by sunitinib [PMID 31533062]; temozolomide [PMID 31758290]; tert-butyl hydroperoxide [PMID 15336504]; valproic acid [PMID 23179753, 25979313]; volatile organic compound [PMID 32699268].